Signed pathway graph from NCI-PID. Organism: Homo sapiens.

- BMP2-4/FETUA is a complex of FETUA, RGM family, BAMBI, BMPR1A-1B (homodimer), BMPR2 (homodimer), BMP2-4 (homodimer)
- BMP2-4/BMPR2/BMPR1A-1B/RGM/FS is a complex of FST, RGM family, BAMBI, BMPR1A-1B (homodimer), BMPR2 (homodimer), BMP2-4 (homodimer)
- BMP2-4/USAG1 is a complex of SOSTDC1, RGM family, BAMBI, BMPR1A-1B (homodimer), BMPR2 (homodimer), BMP2-4 (homodimer)
- BMP7/BMPR2/BMPR1A-1B is a complex of SOSTDC1, FST, BAMBI, BMPR1A-1B (homodimer), BMPR2 (homodimer), BMP7 (dimer)
- BMP7/BMPR2/BMPR1A-1B/FS is a complex of FST, BAMBI, BMPR1A-1B (homodimer), BMPR2 (homodimer), BMP7 (dimer)
- BMP7/USAG1 is a complex of SOSTDC1, BAMBI, BMPR1A-1B (homodimer), BMPR2 (homodimer), BMP7 (dimer)
- BMP6/BMPR2/BMPR1A-1B is a complex of FETUA, BAMBI, BMPR1A-1B (homodimer), BMPR2 (homodimer), BMP6 (homodimer)
- BMP6/BMPR2/BMPR1A-1B activates or gives rise to (+) SMAD5; SMAD1
- BMP6/FETUA is a complex of FETUA, BAMBI, BMPR1A-1B (homodimer), BMPR2 (homodimer), BMP6 (homodimer)
- BMP2-4/CER1 is a complex of CER1, RGM family, BAMBI, BMPR1A-1B (homodimer), BMPR2 (homodimer), BMP2-4 (homodimer)
- BMP2-4/CHRD is a complex of CHRD, RGM family, BAMBI, BMPR1A-1B (homodimer), BMPR2 (homodimer), BMP2-4 (homodimer)
- BMP2-4/CHRDL1 is a complex of CHRDL1, RGM family, BAMBI, BMPR1A-1B (homodimer), BMPR2 (homodimer), BMP2-4 (homodimer)
- BMP2-4/GREM1 is a complex of GREM1, RGM family, BAMBI, BMPR1A-1B (homodimer), BMPR2 (homodimer), BMP2-4 (homodimer)
- BMPR1A-1B/BAMBI is a complex of GREM1, BMP6 (homodimer), CHRDL1, CHRD, FST, BMP7 (dimer), FETUA, SOSTDC1, NOG, CER1, RGM family, BAMBI, BMPR1A-1B (homodimer), BMPR2 (homodimer), BMP2-4 (homodimer)
- BMP2-4/BMPR2/BMPR1A-1B/RGM is a complex of GREM1, FST, CHRDL1, CHRD, FETUA, SOSTDC1, NOG, CER1, RGM family, BAMBI, BMPR1A-1B (homodimer), BMPR2 (homodimer), BMP2-4 (homodimer)
- BMP2-4/BMPR2/BMPR1A-1B/RGM activates or gives rise to (+) SMAD5; SMAD9
- BMP2-4/NOG is a complex of NOG, RGM family, BAMBI, BMPR1A-1B (homodimer), BMPR2 (homodimer), BMP2-4 (homodimer)
- PPM1A activates or gives rise to (+) SMAD5; SMAD1; SMAD9
- SMAD8A/SMAD8A/SMAD4 is a complex of SMAD4, SMAD9
- SMAD8A/SMAD8A/SMAD4 activates or gives rise to (+) SMAD8A/SMAD8A/SMAD4
- SMAD5/SMAD5/SMAD4 is a complex of SMAD4, SMAD5
- SMAD5/SMAD5/SMAD4 activates or gives rise to (+) SMAD5/SMAD5/SMAD4
- SMAD6/SMURF1/SMAD5 is a complex of SMAD6/SMURF1, SMAD5
- SMAD6/SMURF1/SMAD5 promotes (+) proteasomal ubiquitin-dependent protein catabolic process (process)
- BMP2-4/BMPR2/BMPR1A-1B/RGM/ENDOFIN/GADD34/PP1CA is a complex of GADD34/PP1CA, ENDOFIN/SMAD1, BMP2-4/BMPR2/BMPR1A-1B/RGM
- SMAD5/SKI is a complex of SKI, SMAD5
- GSK3B promotes (+) proteasomal ubiquitin-dependent protein catabolic process (process)
- MAPK1 activates or gives rise to (+) SMAD1
- NUP214 activates or gives rise to (+) SMAD1/SMAD1/SMAD4
- SCP1-3 activates or gives rise to (+) SMAD1
- SMAD1 is released or formed from GADD34/PP1CA, ENDOFIN/SMAD1, SMAD7/SMURF1, BMP2-4/BMPR2/BMPR1A-1B/RGM, SMAD6/SMURF1, SMAD1, BMP7/BMPR2/BMPR1A-1B
- BMP7/BMPR2/BMPR1A-1B/SMAD6/SMURF1 is a complex of SMAD6/SMURF1, SMAD1, BMP7/BMPR2/BMPR1A-1B
- BMP7/BMPR2/BMPR1A-1B/SMAD6/SMURF1 promotes (+) proteasomal ubiquitin-dependent protein catabolic process (process)
- BMP2-4/BMPR2/BMPR1A-1B/RGM/SMAD7/SMURF1 is a complex of SMAD7/SMURF1, SMAD1, BMP2-4/BMPR2/BMPR1A-1B/RGM
- BMP2-4/BMPR2/BMPR1A-1B/RGM/SMAD7/SMURF1 promotes (+) proteasomal ubiquitin-dependent protein catabolic process (process)
- SMAD1/SKI is a complex of SKI, SMAD1
- SMAD1/SMAD6 is a complex of SMAD6, SMAD4, SMAD1
- SMAD6-7/SMURF1/SMAD1 is a complex of SMAD6-7/SMURF1, SMAD1
- SMAD6-7/SMURF1/SMAD1 inhibits (-) SMAD1/SMAD1/SMAD4
- SMAD6-7/SMURF1/SMAD1 promotes (+) proteasomal ubiquitin-dependent protein catabolic process (process)
- SMAD1/SMAD1/SMAD4 is a complex of SMAD6, SMAD4, SMAD1
- SMAD1/SMURF2 is a complex of SMURF2, SMAD1
- SMAD1/SMURF2 promotes (+) proteasomal ubiquitin-dependent protein catabolic process (process)
- TAK1/SMAD6 inhibits (-) TAK1/TAB family
- BMP2-4/BMPR2/BMPR1A-1B/RGM/XIAP is a complex of XIAP, BMP2-4/BMPR2/BMPR1A-1B/RGM
- BMP2-4/BMPR2/BMPR1A-1B/RGM/XIAP activates or gives rise to (+) TAK1/TAB family
- TAK1/TAB family activates or gives rise to (+) TAK1/TAB family

Genes (26): AHSG, BAMBI, BMP6, BMP7, BMPR2, CER1, CHRD, CHRDL1, FST, GREM1, GSK3B, MAPK1, NOG, NUP214, PPM1A, SKI, SMAD1, SMAD4, SMAD5, SMAD6, SMAD7, SMAD9, SMURF1, SMURF2, SOSTDC1, XIAP

Pathway: BMP receptor signaling